A human disease entry

Genes
* RMRP (RNA component of mitochondrial RNA processing endoribonuclease)

Pathways
* Ribosome biogenesis in eukaryotes (hsa03008)

This disease is Metaphyseal dysplasia without hypotrichosis.
KEGG disease H00518
Category: Ribosomopathy

Metaphyseal dysplasia without hypotrichosis (MDWH) is a skeletal dysplasia, caused by mutations in the RMRP gene. RMRP codes for an RNA subunit of the MRP RNAse complex. Patients have short stature and radiographic changes similar to those of cartilage-hair hypoplasia (CHH), but have normal hair and no immunodeficiency.

Parent group
* Metaphyseal dysplasias

Classification
* Human diseases in ICD-11 classification > 20 Developmental anomalies > Multiple developmental anomalies or syndromes > LD24  Syndromes with skeletal anomalies as a major feature

Cross-references
* ICD-11: LD24.7
* MeSH: C563574
* OMIM: 250460

References
* Martin AN and Li Y. RNase MRP RNA and human genetic diseases. Cell Res 17:219-26 (2007) doi:10.1038/sj.cr.7310120
* Bonafe L et al. RMRP gene sequence analysis confirms a cartilage-hair hypoplasia variant with only skeletal manifestations and reveals a high density of single-nucleotide polymorphisms. Clin Genet 61:146-51 (2002) doi:10.1034/j.1399-0004.2002.610210.x
